calcium-binding and coiled-coil domain-containing protein 2
KEGG ortholog K21348
Symbol: CALCOCO2, NDP52

## Pathways
- Mitophagy - animal (map04137)
- Autophagy - animal (map04140)
- Shigellosis (map05131)
- Influenza A (map05164)

## Functional classification
- KEGG Orthology (KO) > Brite Hierarchies > Protein families: genetic information processing > Membrane trafficking
- KEGG Orthology (KO) > Brite Hierarchies > Protein families: genetic information processing > Mitochondrial biogenesis
- Membrane trafficking > Autophagy > Xenophagy > Cargo receptors
- Mitochondrial biogenesis > Mitochondrial quality control factors > Mitophagy factors > Parkin-dependent mechanism factors

## Genes in model organisms
- Homo sapiens (human): CALCOCO2
- Mus musculus (house mouse): Calcoco2
- Rattus norvegicus (rat): Calcoco2
- Danio rerio (zebrafish): calcoco2

## References
- Korioth F et al. Molecular characterization of NDP52, a novel protein of the nuclear domain 10, which is redistributed upon virus infection and interferon treatment. J Cell Biol 130:1-13 (1995) PMID:7540613
- Lazarou M et al. The ubiquitin kinase PINK1 recruits autophagy receptors to induce mitophagy. Nature 524:309-14 (2015) doi:10.1038/nature14893
